Automatic matches of the figure's words to Homo sapiens gene names (unchecked): NOX1, NOX4, TGFBR3, HGF, BMP7

Caption: Specific targets and potential therapeutic strategies to inhibit or slow the progression of CKD. There is a complex feed-forward relationship between the initiating factors (hyperglycaemia, obesity, hypertension, bone and mineral disorders) and cardiovascular disorders that stimulate and regulate a variety of major pathways leading to CKD and its complications. Inhibiting intrinsic renal pathways linked to inflammation (NADPH oxidase) and fibrosis (Smads, TGF-β, and CTGF) might prove beneficial. A possible central pathway would be the activation of AMPK that can reduce both inflammatory and profibrotic pathways. Abbreviations: AICAR, AMP analogue; AMPK, 5’-AMP-activated protein kinase; BMP-7, bone morphogenetic protein 7; CKD, chronic kidney disease; CTGF, connective tissue growth factor; EMT, epithelial–mesenchymal transition; HGF, hepatocyte growth factor; NF, nuclear factor; NOX, NADPH oxidase; R, receptor; ROS, reactive oxygen species; Smad, mothers against decapentaplegic homologue; TGF-β, transforming growth factor β; USF, upstream stimulatory factor.
Paper: Novel targets of antifibrotic and anti-inflammatory treatment in CKD. Anne-Emilie Declèves, et al. Nat Rev Nephrol. 2014 May;10(5):257-267. PMC6287621, Figure 1
Pathway figure: Specific targets and potential therapeutic strategies to inhibit or slow the progression of CKD
